Pathway figure: Links between Serine Biosynthesis Pathway and Epigenetics in Cancer Metabolism
Paper: Links between Serine Biosynthesis Pathway and Epigenetics in Cancer Metabolism. HaEun Kim, et al. Clin Nutr Res. 2018 Jul;7(3):153-160. PMC6073169, F1
Candidate Homo sapiens genes, from OCR of the figure and alias matching: SHMT1, PSPH, PHGDH

Caption: 3-PG, 3-phosphoglycerate; PHGDH, phosphoglycerate dehydrogenase; PSAT, phosphoserine aminotransferase; PSPH, phosphoserine phosphatase; SHMT, serine hydroxymethyltransferase; TCA, tricarboxylic acid; THF, tetrahydrofolate; mTHF, methyl-THF.
